Organism: Homo sapiens
Source: OmniPath curated transcription factor targets

Targets, with the resources that list them (1):
- SLC5A1 (solute carrier family 5 member 1): CollecTRI, DoRothEA, ExTRI, GEREDB, NTNU.Curated, TRRUST; PMID 18656622

Transcription factor: GATA5 (GATA binding protein 5)
